MNXR159775: Sialidase, Plasma Membrane (Neu3)

Reaction: GA1 (homo sapiens) + N-acetyl-beta-neuraminate = GM1b (homo sapiens) + H2O
Not balanced or not checked.
Compounds:
- GA1 (homo sapiens) (MNXM1104126; biggM:ga1_hs), C45H79N2O23*, charge 0, SMILES [*]C(=O)N[C@@H](CO[C@@H]1O[C@H](CO)[C@@H](O[C@@H]2O[C@H](CO)[C@H](O[C@@H]3O[C@H](CO)[C@H](O)[C@H](O[C@@H]4O[C@H](CO)[C@H](O)[C@H](O)[C@H]4O)[C@H]3NC(C)=O)[C@H](O)[C@H]2O)[C@H](O)[C@H]1O)[C@H](O)/C=C/CCCCCCCCCCCCC
- N-acetyl-beta-neuraminate (MNXM1106047; chebi:58705), C11H18NO9, charge -1, SMILES CC(=O)N[C@H]1[C@H]([C@H](O)[C@H](O)CO)O[C@](O)(C(=O)[O-])C[C@@H]1O
- GM1b (homo sapiens) (MNXM1104485; biggM:gm1b_hs), C56H95N3O31*, charge -1, SMILES [*]C(=O)N[C@@H](CO[C@@H]1O[C@H](CO)[C@@H](O[C@@H]2O[C@H](CO)[C@H](O[C@@H]3O[C@H](CO)[C@H](O)[C@H](O[C@@H]4O[C@H](CO)[C@H](O)[C@H](O[C@]5(C(=O)[O-])C[C@H](O)[C@@H](NC(C)=O)[C@H]([C@H](O)[C@H](O)CO)O5)[C@H]4O)[C@H]3NC(C)=O)[C@H](O)[C@H]2O)[C@H](O)[C@H]1O)[C@H](O)/C=C/CCCCCCCCCCCCC
- H2O (WATER; mnx:WATER), H2O, charge 0, SMILES [H]O[H]

The same reaction in each source database:
- BiGG NEU39e (Sialidase, Plasma Membrane (Neu3)): N-Acetylneuraminate + GA1 (homo sapiens) = H2O H2O + GM1b (homo sapiens)
